MNXR104225: Galactose-6-sulfate sulfatase, lysosomal

Reaction: Keratan sulfate II (core 4-linked), degradation product 1 + H2O = Keratan sulfate II (core 4-linked), degradation product 2 + sulfate
Not balanced or not checked.
Compounds:
- Keratan sulfate II (core 4-linked), degradation product 1 (MNXM12004; biggM:ksii_core4_deg1)
- H2O (WATER; mnx:WATER), H2O, charge 0, SMILES [H]O[H]
- Keratan sulfate II (core 4-linked), degradation product 2 (MNXM12005; biggM:ksii_core4_deg2)
- sulfate (MNXM58; chebi:16189), O4S, charge -2, SMILES O=S(=O)([O-])[O-]

The same reaction in each source database:
- BiGG S6TASE25ly (Galactose-6-sulfate sulfatase, lysosomal): H+ + Keratan sulfate II (core 4-linked), degradation product 2 + Sulfate = H2O H2O + Keratan sulfate II (core 4-linked), degradation product 1
